2-Palmitoyl-L-Phosphatidate (cpd36775) in ModelSEED biochemistry

formula C20H36O8PR, charge -2; SMILES *C(=O)OC[C@H](COP(=O)([O-])[O-])OC(=O)CCCCCCCCCCCCCCC

Synonyms: 1-acyl-2-hexadecanoyl-sn-glycero-3-phosphate; 1-acyl-2-palmitoyl-sn-glycero-3-phosphate; 1-acyl-2-palmitoyl-sn-glycero-3-phosphate(2-); a 1-acyl-2-palmitoyl-sn-glycerol 3-phosphate

MetaCyc 2-Palmitoyl-L-Phosphatidate; ChEBI 64862

Formed in:
- Palmitoyl-CoA + ACYL-SN-GLYCEROL-3P <=> CoA + 2-Palmitoyl-L-Phosphatidate (rxn41238)
- Palmitoyl-CoA + 1-Acyl-sn-glycerol 3-phosphate <=> CoA + 2-Palmitoyl-L-Phosphatidate (rxn50172)
Consumed in:
- O2 + 2 H+ + 2 Reduced-ferredoxins + 2-Palmitoyl-L-Phosphatidate <=> 2 H2O + 2 Oxidized-ferredoxins + 2-Palmitoleoyl-L-Phosphatidate (rxn47576)